Pathway figure: Metabolomics analysis of the mechanisms of hUCMSC treatment for POI
Paper: Human umbilical cord mesenchymal stem cells restore the ovarian metabolome and rescue premature ovarian insufficiency in mice. Yan Zhao, et al. Stem Cell Res Ther. 2020;11:466. PMC7641864, F7
Candidate Homo sapiens genes, from OCR of the figure and alias matching: APOA2, OMP, AIRE

Caption: Metabolomics analysis of the mechanisms of hUCMSC treatment for POI. The pathway map shows the changes in metabolites and metabolic pathways in the ovaries of the hUCMSC-treated group compared to those of the POI group. a Map of regulation pathways involved in total metabolite. b Map of regulatory pathways between amino acids, purines, pyrimidines, and carbohydrate metabolism. Significantly upregulated metabolites are shown in red, significantly downregulated metabolites are shown in blue, and nonsignificant different metabolites are shown in black. The names in bold are the relevant metabolites detected in the nontarget/target metabolomics analysis. The substance in the red ellipse represents the enzyme or its corresponding protein. The solid arrow indicates that metabolites (enzymes/proteins and metabolites) have a direct relationship with each other, while the dotted arrow indicates a distant relationship. Tissues or parts of metabolic processes (such as lysosomes) are represented by solid frames, and related pathways (such as glycerolipid pathways) are represented by dotted frames. The underlined metabolites represent the metabolites that recovered after hUCMSC transplantation compared to the changes after POI induction. The green arrows represent the paths recovered. Abbreviations: Cer, N-acylsphingosine; DG, diacylglycerol; FA, fatty acid; FFA, free fatty acid; hexCer, glucosylceramide; hex2Cer, lactosylceramide; PE, phosphatidylethanolamine; PI, phosphatidyl-myo-Insitol; SM, sphingomyelin; phSM, sphingomyelin-1-phosphate; TG, triacylglycerol; α-G6P, α-glucose-6-phoshate; α-F6P, α-frucose-6-phoshate
